Signaling pathways associated with differentially methylated candidate genes were predicted by Ingenuity Pathway Analysis™
DNA methylome changes by estradiol benzoate and bisphenol A links early-life environmental exposures to prostate cancer risk. Ana Cheong, et al. Epigenetics. 2016 Sep;11(9):674-689. PMC5048723, F4

Signaling pathways associated with differentially methylated candidate genes were predicted by Ingenuity Pathway Analysis™. Genes with promoter hypermethylation are shown in red and genes with promoter hypomethylation are shown in green, with color intensity signifying the magnitude of differential methylation. Gray arrows indicate predicted association pathways; purple arrows indicate reported directional pathways.

Candidate Homo sapiens genes, from OCR of the figure and alias matching: CHST14, WNT10B, FOS, TPD52
Candidate Mus musculus genes, from OCR of the figure and alias matching: Chst14, nd, Wnt10b, Fos, Tpd52
